Candidate Homo sapiens genes, from OCR of the figure and alias matching: KDSR, KDR, CERK, GBA1, SMS, CPTP

Caption: This schematic illustrates the three core pathways of sphingolipid metabolism, centered on the pivotal role of Cer. ​1) The de novo synthesis pathway​ (top right) begins in the endoplasmic reticulum with the condensation of serine and palmitoyl-CoA by SPT, proceeding through several intermediates to generate Cer. ​2) The salvage pathway​ (left) recycles degradation products like sphingosine, which can be re-acylated to Cer or phosphorylated to S1P—a key signaling molecule degraded by SPL. This pathway also interfaces with GSL metabolism. ​3) The SMase pathway​ (bottom) shows the rapid hydrolysis of SM to Cer, which can be reversibly converted to SM or to C1P
Paper: Sphingolipids in human disease: organ-specific pathologies, chain-length-dependent effects, and translational implications. Lili Kong, et al. J Transl Med. 2026;24(NA). PMC13085703, F1
Pathway figure: This schematic illustrates the three core pathways of sphingolipid metabolism, centered on the pivotal role of Cer
